WJYK50
Type: synthetic organic

Targets:
- sphingomyelin phosphodiesterase 1 [SMPD1] (inhibitor, inhibition; pIC50 6.1; human; PMID 31944697)
- sphingomyelin phosphodiesterase 1 [SMPD1] (inhibitor, inhibition; pIC50 6.3; human; PMID 29649738)